MTOR/S6K intracellular signal transduction pathways in the osteoclast
The impact of mammalian target of rapamycin inhibition on bone health in postmenopausal women with hormone receptor-positive advanced breast cancer receiving everolimus plus exemestane in the phase IIIb 4EVER trial. Peyman Hadji, et al. J Bone Oncol. 2019 Feb;14:100199. PMC6263089, F4

Schematic illustration of mTOR/S6K intracellular signal transduction pathways in the osteoclast . M-CSF and RANKL are required for osteoclastogenesis and osteoclast activation. Upon activation of their respective receptors, M-CSF-R and RANK, downstream signaling pathways are activated. Signals converge on the mTOR/S6K axis. Upon mTOR inhibition, suppression of this pathway leads to osteoclast apoptosis and thereby reduced bone resorption. Abbreviations: Akt, protein kinase B; MAPK, mitogen-activated protein kinase; mTOR, mammalian target of rapamycin; P, phosphate; RANK, receptor activator of nuclear factor kappa-B; RANKL, receptor activator of nuclear factor kappa-B ligand; S6K, 40 S ribosomal S6 kinase; src, steroid receptor coactivator; TNF, tumor necrosis factor; TSC tuberous sclerosis complex.

Text mining of the figure suggests these Homo sapiens genes: TNF, CDC42, RAC1, TRAF2, TRAF6, PDK1, SRC, TSC2, TSC1, NEK6, NEK7, MTOR, BAD, EIF4E, MST1
